afrormosin conjugates interconversion (MetaCyc pathway; reactions matched in BKMS-react)

-  (EC 2.4.1): UDP-alpha-D-glucose + afrormosin = H+ + afrormosin-7-O-glucoside + UDP
   note: natural substrates
   ids: MetaCyc RXN-9437
- no enzyme assigned: H+ + afrormosin-7-O-glucoside + malonate = afrormosin-7-O-glucoside-6''-O-malonate + H2O
   note: natural substrates
   ids: MetaCyc RXN-9438
- no enzyme assigned: afrormosin-7-O-glucoside + H2O = afrormosin + D-glucopyranose
   note: natural substrates
   ids: MetaCyc RXN-9439
Gene names in square brackets are Swiss-Prot proteins with that EC number.